MNXR197628: reaction in the MetaNetX namespace

Reaction: UDP + 1-(3,4-dihydroxyphenyl)-3-(3-C-glucosyl-2,4,6-trihydroxyphenyl)propane-1,3-dione + H(+) = UDP-alpha-D-glucose + 1-(3,4-dihydroxyphenyl)-3-(2,4,6-trihydroxyphenyl)propane-1,3-dione
Mass and charge balanced.
Compounds:
- UDP (MNXM1102128; chebi:58223), C9H11N2O12P2, charge -3, SMILES O=C1C=CN([C@@H]2O[C@H](COP(=O)([O-])OP(=O)([O-])[O-])[C@@H](O)[C@H]2O)C(=O)N1
- 1-(3,4-dihydroxyphenyl)-3-(3-C-glucosyl-2,4,6-trihydroxyphenyl)propane-1,3-dione (MNXM1364792; seedM:cpd32383), C21H21O12, charge -1, SMILES O=C(C=C([O-])C1=CC=C(O)C(O)=C1)C1=C(O)C=C(O)C([C@@H]2O[C@H](CO)[C@@H](O)[C@H](O)[C@H]2O)=C1O
- H(+) (MNXM1; mnx:PROTON), H, charge 1, SMILES [H+]
- UDP-alpha-D-glucose (MNXM1364019; chebi:58885), C15H22N2O17P2, charge -2, SMILES O=C1C=CN([C@@H]2O[C@H](COP(=O)([O-])OP(=O)([O-])O[C@H]3O[C@H](CO)[C@@H](O)[C@H](O)[C@H]3O)[C@@H](O)[C@H]2O)C(=O)N1
- 1-(3,4-dihydroxyphenyl)-3-(2,4,6-trihydroxyphenyl)propane-1,3-dione (MNXM1364778; seedM:cpd34027), C15H11O7, charge -1, SMILES O=C(C=C([O-])C1=CC=C(O)C(O)=C1)C1=C(O)C=C(O)C=C1O

The same reaction in each source database:
- ModelSEED rxn47922: UDP-glucose + 1-(3,4-dihydroxyphenyl)-3-(2,4,6-trihydroxyphenyl)propane-1,3-dione = UDP + 1-(3,4-dihydroxyphenyl)-3-(3-C-glucosyl-2,4,6-trihydroxyphenyl)propane-1,3-dione
